Pathway: (R)-adrenaline biosynthesis
Organism: Bos taurus (Bovine)

Class: Catecholamine biosynthesis

Sub-pathway: (R)-adrenaline from (R)-noradrenaline
Step 1 of 1: Phenylethanolamine N-methyltransferase, gene PNMT, UniProt P10938, EC 2.1.1.28
  phenylethanolamine + S-adenosyl-L-methionine => N-methylphenylethanolamine + S-adenosyl-L-homocysteine + H(+) [RHEA:12176]
  (R)-noradrenaline + S-adenosyl-L-methionine => (R)-adrenaline + S-adenosyl-L-homocysteine + H(+) [RHEA:25269] PMID:5412063
  (R)-normetanephrine + S-adenosyl-L-methionine => (R)-metanephrine + S-adenosyl-L-homocysteine + H(+) [RHEA:70683] PMID:13863458, PMID:5412063
  (R)-octopamine + S-adenosyl-L-methionine => (R)-synephrine + S-adenosyl-L-homocysteine + H(+) [RHEA:70519]
  Regulation: Inhibited by p-hydroxymercuribenzoate and p-chloromercuriphenylsulfonate.
  Evidence for the pathway: experimental (PMID:5412063)
